TFAP2E (Homo sapiens): relations recorded in Comparative Toxicogenomics Database
Pathway Commons computed the links between genes from records about chemicals. Many just mean that two genes share a chemical or a treatment in the cited papers.

TFAP2E has its expression controlled by PPARA [PMID 19710929].
TFAP2E is affected by CGP 52608 [PMID 28238834]; Resveratrol [PMID 23557933]; S-(1,2-dichlorovinyl)-L-cysteine [PMID 35811015]; acrylamide [PMID 32763439]; aflatoxin B1 [PMID 27153756]; aristolochic acid A [PMID 33212167]; benzo[a]pyrene [PMID 27901495]; bisphenol A [PMID 25181051, 31715268, 34947998]; cisplatin [PMID 27392435]; lipopolysaccharide [PMID 35811015]; paracetamol [PMID 29067470, 33387578]; pirinixic acid [PMID 19710929]; urethane [PMID 28818685].
TFAP2E is in a complex with RORA.